YPS1 (SGD:S000004110)
GO-CAM causal activity model. Organism: Saccharomyces cerevisiae S288C.

Annotated activities:
- YPS1 has aspartic-type endopeptidase activity [PMID 8389368]
- YPS1 acts in fungal-type cell wall organization [PMID 16087741]
- YPS1 acts in signal transduction involved in filamentous growth [PMID 18591427]
- YPS1 acts in protein processing (input MSB2) [PMID 18591427]
- YPS1 acts in peptide pheromone maturation (input MF(ALPHA)1) [PMID 2183521]
Other statements:
- YPS1 (located in plasma membrane) [PMID 7657670]